Pathway: lipoteichoic acid biosynthesis
Organism: Bacillus cereus (strain AH187)

Class: Cell wall biogenesis

Member: D-alanine--D-alanyl carrier protein ligase, gene dltA (BCAH187_A1530), UniProt B7HK95, EC 6.2.1.54
  holo-[D-alanyl-carrier protein] + D-alanine + ATP = D-alanyl-[D-alanyl-carrier protein] + AMP + diphosphate [RHEA:55132]
  Location: Cytoplasm
  Evidence for the pathway: by sequence model
Member: D-alanyl carrier protein, gene dltC (BCAH187_A1528), UniProt B7HK93
  Location: Cytoplasm
  Function: Carrier protein involved in the D-alanylation of lipoteichoic acid (LTA). The loading of thioester-linked D-alanine onto DltC is catalyzed by D-alanine--D-alanyl carrier protein ligase DltA. The DltC-carried D-alanyl group is further transferred to cell membrane phosphatidylglycerol (PG) by forming an ester bond, probably catalyzed by DltD. D-alanylation of LTA plays an important role in modulating the properties of the cell wall in Gram-positive bacteria, influencing the net charge of the cell wall.
  Evidence for the pathway: by sequence model
